Caption: a Schematic of the reaction pathways of PBI-methanol complex upon 328 nm excitation. b ESPT reaction pathway calculated using TDDFT with implicit solvent, showing the S0 and S1 states near the Franck-Condon region, the S1 transition state of ESPT, and the proton-transfer product on S1. Energies are given relative to the S₁ reactant minimum
Paper: Ultrafast solvent-to-solute proton transfer mediated by intermolecular coherent vibrations. Ramesh Jarupula, et al. Commun Chem. 2026;9(NA). PMC12960664, F2
Pathway figure: Photoinduced reaction kinetics of PBI in methanol
